Biochanin A 7-O-(6-O-malonyl-beta-D-glucoside) (cpd09256) in ModelSEED biochemistry

formula C25H23O13, charge -1, mass 531.0; SMILES COc1ccc(-c2coc3cc(O[C@@H]4O[C@H](COC(=O)CC(=O)[O-])[C@@H](O)[C@H](O)[C@H]4O)cc(O)c3c2=O)cc1; InChIKey VRCBYTZZZFFKEN-RBZNUJCTSA-M

Synonyms: 3-(4-methoxyphenyl)-5-oxido-4-oxo-4H-chromen-7-yl 6-O-(carboxylatoacetyl)-beta-D-glucopyranoside; Biochanin A 7-O-beta-D-glucoside 6''-O-malonate; biochanin A 7-O-beta-D-glucoside 6''-O-malonate; biochanin A-7-O-glucoside-6''-malonate

KEGG C12625; MetaCyc CPD-4564; ChEBI 77876

Formed in:
- Malonyl-CoA + Biochanin A-beta-D-glucoside => CoA + H+ + Biochanin A 7-O-(6-O-malonyl-beta-D-glucoside) (rxn04611, EC 2.3.1.115)
- H2O + ATP + Malonyl-CoA + Biochanin A-beta-D-glucoside => CoA + PPi + AMP + 2 H+ + Biochanin A 7-O-(6-O-malonyl-beta-D-glucoside) (rxn23973, EC 2.3.1.115)
Consumed in:
- H2O + Biochanin A 7-O-(6-O-malonyl-beta-D-glucoside) <=> Malonate + Biochanin A-beta-D-glucoside (rxn23974)